CD274
Type: protein
Organism: Homo sapiens
Identifier: Q9NZQ7
Protein name: Programmed cell death 1 ligand 1

Curated causal relations that act on it:
1. FKBP5 (Peptidyl-prolyl cis-trans isomerase FKBP5) increases the expression of CD274 by catalytic activity.
  Evidence (PMID 28978117; Homo sapiens, U-251MG cell): FKBP51s upregulated PD-L1 expression on the plasma membrane by catalysing the protein folding required for subsequent glycosylation. Inhibition of FKBP51s isomerase activity by SAFit decreased PD-L1 levels
2. COPS5 (COP9 signalosome complex subunit 5) stabilizes CD274 by deubiquitination.
  Evidence (PMID 27866850; Homo sapiens, HEK-293 cell): The results suggested that TNF-α upregulates expression of CSN5, which interacts and deubiquitinates PD-L1 for protein stabilization.
3. B3GNT3 (N-acetyllactosaminide beta-1,3-N-acetylglucosaminyltransferase 3) up-regulates the activity of CD274 by glycosylation at Asn192 (KREEKLFNVTSTLRI), Asn200 (VTSTLRINTTTNEIF).
  Evidence (PMID 29438695; Homo sapiens, BT-549 cell): These results further suggested that B3GNT3 mediates PD-L1 and PD-1 interaction through N-linked glycosylation instead of O-linked glycosylation
4. STT3A (Dolichyl-diphosphooligosaccharide--protein glycosyltransferase subunit STT3A) stabilizes CD274 by glycosylation.
  Evidence (PMID 29765039; Homo sapiens, MCF-10A cell): Together, these results support a notion that the two STT3 isoforms regulate EMT-mediated PD-L1 induction through PD-L1 protein N-glycosylation and stabilization.
5. STT3B (Dolichyl-diphosphooligosaccharide--protein glycosyltransferase subunit STT3B) stabilizes CD274 by glycosylation.
  Evidence (PMID 29765039; Homo sapiens, MCF-10A cell): Together, these results support a notion that the two STT3 isoforms regulate EMT-mediated PD-L1 induction through PD-L1 protein N-glycosylation and stabilization.
6. NEK2 (Serine/threonine-protein kinase Nek2) stabilizes CD274 by phosphorylation at Thr194 (EEKLFNVtSTLRINT), Thr210 (TNEIFYCtFRRLDPE).
  Evidence (PMID 34315872; Mus musculus, pancreatic cancer cell): NEK2 interacts with PD-L1, phosphorylating the T194/T210 residues and preventing ubiquitin-proteasome pathway-mediated degradation of PD-L1 in ER lumen.
7. CMTM4 (CKLF-like MARVEL transmembrane domain-containing protein 4) stabilizes CD274 by stabilization.
  Evidence (PMID 28813410; Homo sapiens, A-375 cell): Furthermore, the observations that (i) CMTM6 affects PD-L1 protein stability at late time points after biosynthesis; (ii) CMTM6, CMTM4 and PD-L1 interact, as shown by co-immunoprecipitation; and that (iii) CMTM6 is largely located at the cell surface, collectively suggest a model in which CMTM6 interacts with PD-L1 at the tumour cell surface and thereby protects it from degradation
8. CMTM6 (CKLF-like MARVEL transmembrane domain-containing protein 6) stabilizes CD274 by stabilization.
  Evidence (PMID 28813410; Homo sapiens, A-375 cell): Furthermore, the observations that (i) CMTM6 affects PD-L1 protein stability at late time points after biosynthesis; (ii) CMTM6, CMTM4 and PD-L1 interact, as shown by co-immunoprecipitation; and that (iii) CMTM6 is largely located at the cell surface, collectively suggest a model in which CMTM6 interacts with PD-L1 at the tumour cell surface and thereby protects it from degradation
9. SIGMAR1 (Sigma non-opioid intracellular receptor 1) stabilizes CD274 by stabilization.
  Evidence (PMID 29117944; Homo sapiens, MDA-MB-231 cell): We propose that Sigma1 is a ligand-operated scaffolding protein that promotes the stability, processing, assembly, and trafficking of specific proteins in the secretory pathway of cancer cells. In support of this hypothesis, we found that siRNA-mediated knockdown of Sigma1 resulted in a significant decrease in PD-L1 protein levels in triple-negative MDA-MB-231 breast cancer and androgen-independent PC3 prostate cancer cells
10. FOXP3 (Forkhead box protein P3) increases the expression of CD274 by transcriptional regulation.
  Evidence (PMID 38339310; Homo sapiens, pancreatic cancer cell): FOXP3 expression additionally increased programmed death ligand 1 (PD-L1) expression, which, when inhibited with CCL5, decreased the tumor burden and Treg infiltration in orthotopic murine, Pan-02 PDAC tumors
11. HIF1A (Hypoxia-inducible factor 1-alpha) increases the expression of CD274 by transcriptional regulation (indirect).
  Evidence (PMID 27141364; Homo sapiens): STAT3 and HIF-1α cooperatively enhance PD-L1 expression in EML4-ALK-translocated pADC cells under hypoxia. Taken together, these findings suggest that EML4-ALK might increase HIF-1α expression under hypoxia by enhancing transcription and inhibiting ubiquitination of HIF-1α, resulting in the stabilization of HIF-1α, consequently contributing to HIF-1α-mediated upregulation of PD-L1 under hypoxia.
12. KMT2C (Histone-lysine N-methyltransferase 2C) increases the expression of CD274 by transcriptional regulation.
  Evidence (PMID 30385408; Homo sapiens): MLL3 enhances the transcription of PD-L1 and regulates anti-tumor immunity. We found that MLL3 bound to the enhancer of PD-L1.
13. STAT3 (Signal transducer and activator of transcription 3) increases the expression of CD274 by transcriptional regulation.
  Evidence (PMID 27141364; Homo sapiens): STAT3 and HIF-1α cooperatively enhance PD-L1 expression in EML4-ALK-translocated pADC cells under hypoxia.The protein-DNA binding assay revealed that pSTAT3 was bound to the PD-L1 promoter region in H23 cells transfected with EML4-ALK.
14. STUB1 (E3 ubiquitin-protein ligase CHIP) destabilizes CD274 by destabilization.
  Evidence (PMID 28813410; Homo sapiens, A-375 cell): Deletion of STUB1 resulted in a more profound increase in PD-L1 levels in CMTM6 deficient than in CMTM6 proficient cells, identifying STUB1 as an E3 ligase that causes destabilization of PD-L1 (Fig. 4f,g), either by direct modification of one of the lysines in the PD-L1 cytoplasmic domain or indirectly
15. GSK3A (Glycogen synthase kinase-3 alpha) destabilizes CD274 by phosphorylation at Ser279 (CGIQDTNsKKQSDTH).
  Evidence (PMID 33879767; Homo sapiens, HEK-293T cell): We find EGFR inhibitors promote PD-L1 ubiquitination and proteasomal degradation following GSK3α-mediated phosphorylation of Ser279/Ser283. We identify ARIH1 as the E3 ubiquitin ligase responsible for targeting PD-L1 to degradation.
16. GSK3B (Glycogen synthase kinase-3 beta) destabilizes CD274 by phosphorylation at Ser184 (GKTTTTNsKREEKLF), Thr180 (QVLSGKTtTTNSKRE).
  Evidence (PMID 27572267; Homo sapiens, BT-549 cell): We show that glycogen synthase kinase 3β (GSK3β) interacts with PD-L1 and induces phosphorylation-dependent proteasome degradation of PD-L1 by β-TrCP.
17. GSK3B (Glycogen synthase kinase-3 beta) down-regulates the quantity of CD274 by phosphorylation.
  Evidence (PMID 27572267; Homo sapiens): Together, the results suggest that GSK3β binds and phosphorylates the non-glycosylated PD-L1. We show that glycogen synthase kinase 3β (GSK3β) interacts with PD-L1 and induces phosphorylation-dependent proteasome degradation of PD-L1 by β-TrCP.
18. ARIH1 (E3 ubiquitin-protein ligase ARIH1) destabilizes CD274 by polyubiquitination.
  Evidence (PMID 33879767; Homo sapiens, HEK-293T cell): We find EGFR inhibitors promote PD-L1 ubiquitination and proteasomal degradation following GSK3α-mediated phosphorylation of Ser279/Ser283. We identify ARIH1 as the E3 ubiquitin ligase responsible for targeting PD-L1 to degradation.
19. SCF-betaTRCP (complex: SKP1, CUL1, BTRC) destabilizes CD274 by polyubiquitination.
  Evidence (PMID 27572267; Homo sapiens, BT-549 cell): We show that glycogen synthase kinase 3β (GSK3β) interacts with PD-L1 and induces phosphorylation-dependent proteasome degradation of PD-L1 by β-TrCP.
20. ARIH1 (E3 ubiquitin-protein ligase ARIH1) destabilizes CD274 by ubiquitination.
  Evidence (PMID 33879767; Homo sapiens): E3 ubiquitin ligase ARIH1 directly ubiquitinates PD-L1 and targets it for proteasomal degradation, following EGFR inhibition.
21. ITCH (E3 ubiquitin-protein ligase Itchy homolog) destabilizes CD274 by ubiquitination.
  Evidence (PMID 35638972; Homo sapiens): ITCH Ubiquitinates and Down-Regulates Tumor-Surface PD-L1. The current study supports a model (Fig. 7) in which the E3 ligase ITCH mediates poly-ubiquitination of PD-L1 and down-regulates tumor cell-surface PD-L1 levels (via ubiquitin-directed lysosomal degradation) in MAPKi-adapted melanoma cells and in potentially other biologic contexts such quasi-mesenchymal tumor cell-states that contribute to therapy resistance and metastatic potential.
22. SPOP (Speckle-type POZ protein) down-regulates the quantity of CD274 by ubiquitination.
  Evidence (PMID 29160310; Homo sapiens, LNCaP-C4-2 cell): Loss-of-function mutations in SPOP compromise ubiquitination-mediated PD-L1 degradation, leading to increased PD-L1 levels and reduced numbers of tumor-infiltrating lymphocytes (TILs) in mouse tumors and in primary human prostate cancer specimens.